Type: protein
Organism: Homo sapiens

Targets:
1. [this protein] increases the expression of CYBB by transcriptional regulation (indirect). PMID 11483597
2. [this protein] increases the expression of NCF2 by transcriptional regulation (indirect). PMID 11483597
3. [this protein] represses the expression of CD68 by transcriptional regulation (indirect). PMID 12676954

Regulator: IRF8
Identifier: Q02556
Protein name: Interferon regulatory factor 8